POLR2A: innate immunity interactions
Curated in InnateDB. Organism: Homo sapiens.

- EEB physically associates with POLR2A (physical association). anti bait coimmunoprecipitation, epithelial cell, prostate gland, PMID 24457600
- POLR2A physically associates with IFNA4 promoter (physical association; IFNA4 DNA). chromatin immunoprecipitation assay, monocyte, peripheral blood, PMID 25002588
- POLR2A physically associates with IL6 promoter (physical association; IL6 DNA). chromatin immunoprecipitation assay, monocyte, peripheral blood, PMID 25002588